ISG20L2: pathway-derived functional interactions
Reactome functional interaction network. Organism: Homo sapiens.

ISG20L2 acts on [activation] LAS1L, NOL9, PELP1, SENP3, TEX10, WDR18.
ISG20L2 is functionally linked, without direction, to [same reaction] C1D, DIS3, ERI1, EXOSC10, MPHOSPH6, MTREX.